Redox metabolism

Organism: Theileria parva Muguga
Source: Library of Apicomplexan Metabolic Pathways (LAMP)

Redox metabolism is an important metabolic pathway in all apicomplexans. This pathway shows the series of oxidation/reduction activities involved in removal of oxidative radicals such as superoxide anions, hydrogen peroxide and other toxic nucleophiles produced from different metabolic reactions. These reactive oxygen species cause oxidative damage to DNA, lipids and proteins. There are several antioxidant systems present in cells to protect them from these damages. This includes enzymes such as superoxide dismutase which reduces superoxide anion to H2O2 and catalase which reduces H2O2 to water and oxygen. The enzyme peroxiredoxin also reduces H2O2. The oxidised peroxiredoxin can be reduced back by thiols such as glutathione and thioredoxin. The glutathione system consists of glutathione and the enzymes glutathione peroxidase, glutathione reductase and glutathione S-transferase [1]. Glutathione is a tripeptide of glutamine-cysteine-glycine and synthesised de novo in two reactions steps. This glutathione synthesis is also included in this pathway. Glutathione peroxidase and glutathione S-transferase catalyse reduction of oxidative radicals by oxidising glutathione. Glutathione can be reduced back by glutathione reductase [1]. Although glutathione synthase and glutathione S-transferase are present in Piroplasma species, glutathione peroxidase and glutathione reductase are absent in the gene models. Another redox protein thioredoxin is important in reduction of ribonucleotides to deoxyribonucleotides and its partner thioredoxin reductase catalyses reduction of oxidised thioredoxin using NADPH as electron donor. Catalase is also absent in Piroplasma species.

Enzymes:
- Peroxiredoxin; EC Number: 1.11.1.15; Gene id: TP01_0177
- Peroxiredoxin; EC Number: 1.11.1.15; Gene id: TP01_0224
- Peroxiredoxin; EC Number: 1.11.1.15; Gene id: TP01_0735
- Peroxiredoxin; EC Number: 1.11.1.15; Gene id: TP04_0036
- Peroxiredoxin; EC Number: 1.11.1.15; Gene id: TP04_0177
- Superoxide dismutase (Fe); EC Number: 1.15.1.1; Gene id: TP01_1156
- Superoxide dismutase (Fe); EC Number: 1.15.1.1; Gene id: TP04_0025
- Ribonucleotide di-P reductase; EC Number: 1.17.4.1; Gene id: TP01_0725
- Ribonucleotide di-P reductase; EC Number: 1.17.4.1; Gene id: TP01_1196
- Ribonucleotide di-P reductase; EC Number: 1.17.4.1; Gene id: TP03_0528
- Thioredoxin reductase; EC Number: 1.8.1.9; Gene id: TP03_0110
- Glutathione S-transferase; EC Number: 2.5.1.18; Gene id: TP01_0445
- gamma-Glutamylcysteine synthetase; EC Number: 6.3.2.2; Gene id: TP03_0084
- Glutathione synthase; EC Number: 6.3.2.3; Gene id: TP01_0264
- Glutathione synthase; EC Number: 6.3.2.3; Gene id: TP01_0265
- Glutaredoxin; EC Number: none; Gene id: TP01_0320
- Thioredoxin; EC Number: none; Gene id: TP01_0471
- Thioredoxin; EC Number: none; Gene id: TP01_0642
- Glutaredoxin; EC Number: none; Gene id: TP02_0196
- Thioredxin; EC Number: none; Gene id: TP02_0813
- Thioredxin; EC Number: none; Gene id: TP02_0945
- Thioredxin; EC Number: none; Gene id: TP03_0204
- Thioredoxin; EC Number: none; Gene id: TP03_0419
- Thioredxin; EC Number: none; Gene id: TP04_0061
- Thioredoxin; EC Number: none; Gene id: TP04_0217
